Relations of Homo sapiens MORC4 in Comparative Toxicogenomics Database, through Pathway Commons
Pathway Commons computed the links between genes from records about chemicals. Many just mean that two genes share a chemical or a treatment in the cited papers.

MORC4 has its expression controlled by NOG [PMID 27188386]; PPARA [PMID 19710929].
MORC4 is affected by Arsenic [PMID 25304211]; N(alpha)-methyl-L-tryptophan [PMID 31054353]; Silver [PMID 28959546]; acrylamide [PMID 32763439]; aflatoxin B1 [PMID 20106945, 22100608]; all-trans-retinoic acid [PMID 21934132]; aristolochic acid A [PMID 33212167]; benzo[a]pyrene [PMID 27901495, 32234424]; cisplatin [PMID 27392435]; copper(II) sulfate [PMID 19549813]; cyclosporin A [PMID 20106945]; dicrotophos [PMID 28302478]; dorsomorphin [PMID 27188386]; hydrogen peroxide [PMID 20044591]; menadione [PMID 20044591]; paracetamol [PMID 22230336, 29067470]; phenylmercury acetate [PMID 26272509, 27188386]; pirinixic acid [PMID 19710929]; quercetin [PMID 21632981]; sunitinib [PMID 31533062]; testosterone [PMID 33359661]; valproic acid [PMID 19101580, 23179753, 24383497, 24935251, 25979313, 26272509 and 2 more].